A glycan

Properties:
  Mass: 1447.4
  Composition: (Gal)2 (GalNAc)3 (GlcNAc)1 (LFuc)2

The glycan described above: (Gal)2 (GalNAc)3 (GlcNAc)1 (LFuc)2
KEGG glycan G01156
